4(2'-aminoethyl)amino-1,8-dimethylimidazo(1,2-a)quinoxaline
Mesocricetus auratus, Comparative Toxicogenomics Database, MeSH C471109

4(2'-aminoethyl)amino-1,8-dimethylimidazo(1,2-a)quinoxaline results in decreased expression of protein:
- APOB (PMID 19342510)

Interactions in context:
- 4(2'-aminoethyl)amino-1,8-dimethylimidazo(1,2-a)quinoxaline inhibits the reaction [Fructose results in increased expression of APOB protein] (PMID 19342510)
